MNXR154814: Metabolism (Formation/Degradation) of AspValAsn

Reaction: L-asparagine + L-aspartate + L-valine = Aspartyl-Valyl-Asparagine + 2 H2O
Mass and charge balanced.

The same reaction in each source database:
- BiGG ASPVALASNr (Metabolism (Formation/Degradation) of AspValAsn): L-Asparagine + L-Aspartate + L-Valine = 2 H2O H2O + Aspartyl-Valyl-Asparagine
- VMH ASPVALASNr: 2 Water + Aspartyl-Valyl-Asparagine => L-aspartate + L-asparagine + L-valine
